Regulated entity: Caspase 8 complex
Type: complex
Organism: Homo sapiens
Identifier: SIGNOR-C231
Members: CASP8

Curated causal relations that act on it:
- CASP8 (Caspase-8) is a component of Caspase 8 complex (complex); regulator modified by cleavage:Asp216.
  Evidence (PMID 10508785): Activated caspase-8 (an alpha2beta2 heterotetramer) activates other downstream caspases that are incapable of autocatalytic processing and activation.  The alphabeta dimeric protein associates further to form an alpha2beta2 heterotetramer that appears to be required for catalytic activity.